Organism: Homo sapiens
Source: UbiBrowser, known E3 ligase substrates

Substrates (14):
- CEP290 (centrosomal protein 290): PMID 24121310
- CEP131 (centrosomal protein 131): PMID 24121310
- BLM (BLM RecQ like helicase): PMID 24239288
- DLL1 (delta like canonical Notch ligand 1)
- SMN1 (survival of motor neuron 1, telomeric): PMID 23615451
- EDAR (ectodysplasin A receptor): PMID 20176925
- DLL3 (delta like canonical Notch ligand 3)
- DAPK1 (death associated protein kinase 1): PMID 12351649
- MIB1 (MIB E3 ubiquitin protein ligase 1): PMID 12351649
- JAG1 (jagged canonical Notch ligand 1): PMID 25747658
- DLL4 (delta like canonical Notch ligand 4)
- TBK1 (TANK binding kinase 1): PMID 21903422
- PCM1 (pericentriolar material 1): PMID 24121310
- EPB41L5 (erythrocyte membrane protein band 4.1 like 5): PMID 31462741

E3 family: RING
E3 ubiquitin ligase: MIB1 (MIB E3 ubiquitin protein ligase 1)
